# USP14
Organism: Homo sapiens

Complexes listed under this subunit:
1. USP14 x3 [PDB; PDB:6iil, PDB:6iik, PDB:2ayn, PDB:6iim, PDB:6lvs, PDB:6iin]